# L-arabinose/D-xylose transport system permease protein
KEGG ortholog K25046
Symbol: xacH

Functional classification
* KEGG Orthology (KO) > Brite Hierarchies > Protein families: signaling and cellular processes > Transporters
* Transporters > ABC transporters, prokaryotic type > Saccharide, polyol, and lipid transporters > L-Arabinose/D-xylose transporter

Cross-references
* COG: COG1175
* TC: 3.A.1.1.56

References
* Johnsen U et al. Uptake of D-xylose and L-arabinose in Haloferax volcanii involves an ABC transporter of the CUT1 subfamily. FEMS Microbiol Lett 366:fnz089 (2019) doi:10.1093/femsle/fnz089
